Pathway: L-histidine biosynthesis
Organism: Syntrophotalea carbinolica (strain DSM 2380 / NBRC 103641 / GraBd1) (Pelobacter carbinolicus)

Class: Amino-acid biosynthesis

Sub-pathway: L-histidine from 5-phospho-alpha-D-ribose 1-diphosphate
Step 1 of 9: ATP phosphoribosyltransferase, gene hisG (Pcar_2689), UniProt Q3A132, EC 2.4.2.17
  1-(5-phospho-beta-D-ribosyl)-ATP + diphosphate = 5-phospho-alpha-D-ribose 1-diphosphate + ATP [RHEA:18473]
  Location: Cytoplasm
  Function: Catalyzes the condensation of ATP and 5-phosphoribose 1-diphosphate to form N'-(5'-phosphoribosyl)-ATP (PR-ATP). Has a crucial role in the pathway because the rate of histidine biosynthesis seems to be controlled primarily by regulation of HisG enzymatic activity.
  Evidence for the pathway: by sequence model
Step 1 of 9: ATP phosphoribosyltransferase regulatory subunit, gene hisZ (Pcar_0202), UniProt Q3A829
  Location: Cytoplasm
  Function: Required for the first step of histidine biosynthesis. May allow the feedback regulation of ATP phosphoribosyltransferase activity by histidine.
  Evidence for the pathway: by sequence model
Step 3 of 9: Phosphoribosyl-AMP cyclohydrolase, gene hisI (Pcar_2024), UniProt Q3A2Z2, EC 3.5.4.19
  1-(5-phospho-beta-D-ribosyl)-5'-AMP + H2O = 1-(5-phospho-beta-D-ribosyl)-5-[(5-phospho-beta-D-ribosylamino)methylideneamino]imidazole-4-carboxamide [RHEA:20049]
  Cofactors: Mg(2+), Zn(2+)
  Location: Cytoplasm
  Function: Catalyzes the hydrolysis of the adenine ring of phosphoribosyl-AMP.
  Evidence for the pathway: by sequence model
Step 4 of 9: 1-(5-phosphoribosyl)-5-[(5-phosphoribosylamino)methylideneamino] imidazole-4-carboxamide isomerase, gene hisA (Pcar_2685), UniProt Q3A136, EC 5.3.1.16
  1-(5-phospho-beta-D-ribosyl)-5-[(5-phospho-beta-D-ribosylamino)methylideneamino]imidazole-4-carboxamide = 5-[(5-phospho-1-deoxy-D-ribulos-1-ylimino)methylamino]-1-(5-phospho-beta-D-ribosyl)imidazole-4-carboxamide [RHEA:15469]
  Location: Cytoplasm
  Evidence for the pathway: by sequence model
Step 5 of 9: Imidazole glycerol phosphate synthase subunit HisF, gene hisF (Pcar_2684), UniProt Q3A137, EC 4.3.2.10
  5-[(5-phospho-1-deoxy-D-ribulos-1-ylimino)methylamino]-1-(5-phospho-beta-D-ribosyl)imidazole-4-carboxamide + L-glutamine = D-erythro-1-(imidazol-4-yl)glycerol 3-phosphate + 5-amino-1-(5-phospho-beta-D-ribosyl)imidazole-4-carboxamide + L-glutamate + H(+) [RHEA:24793]
  Location: Cytoplasm
  Evidence for the pathway: by sequence model
Step 5 of 9: Imidazole glycerol phosphate synthase subunit HisH, gene hisH (Pcar_2686), UniProt Q3A135, EC 4.3.2.10, 3.5.1.2
  5-[(5-phospho-1-deoxy-D-ribulos-1-ylimino)methylamino]-1-(5-phospho-beta-D-ribosyl)imidazole-4-carboxamide + L-glutamine = D-erythro-1-(imidazol-4-yl)glycerol 3-phosphate + 5-amino-1-(5-phospho-beta-D-ribosyl)imidazole-4-carboxamide + L-glutamate + H(+) [RHEA:24793]
  L-glutamine + H2O = L-glutamate + NH4(+) [RHEA:15889]
  Location: Cytoplasm
  Evidence for the pathway: by sequence model
Step 6 of 9: Imidazoleglycerol-phosphate dehydratase, gene hisB (Pcar_2687), UniProt Q3A134, EC 4.2.1.19
  D-erythro-1-(imidazol-4-yl)glycerol 3-phosphate = 3-(imidazol-4-yl)-2-oxopropyl phosphate + H2O [RHEA:11040]
  Location: Cytoplasm
  Evidence for the pathway: by sequence model
Step 7 of 9: Histidinol-phosphate aminotransferase, gene hisC (Pcar_0321), UniProt Q3A7R3, EC 2.6.1.9
  L-histidinol phosphate + 2-oxoglutarate = 3-(imidazol-4-yl)-2-oxopropyl phosphate + L-glutamate [RHEA:23744]
  Cofactors: pyridoxal 5'-phosphate
  Evidence for the pathway: by sequence model
Step 9 of 9: Histidinol dehydrogenase, gene hisD (Pcar_2688), UniProt Q3A133, EC 1.1.1.23
  L-histidinol + 2 NAD(+) + H2O = L-histidine + 2 NADH + 3 H(+) [RHEA:20641]
  Cofactors: Zn(2+)
  Function: Catalyzes the sequential NAD-dependent oxidations of L-histidinol to L-histidinaldehyde and then to L-histidine.
  Evidence for the pathway: by sequence model
